Triacylglycerol (18:1(11Z)/18:1(9Z)/16:0) (cpd30587) in ModelSEED biochemistry

Formed in:
- Palmitoyl-CoA + 1,2-Diacyl-sn-glycerol (1-(11Z)-octadecenoyl,2-(9Z)-octadecenoyl, 18:1(11Z)/18:1(9Z)) <=> CoA + Triacylglycerol (18:1(11Z)/18:1(9Z)/16:0) (rxn34823)
- 1,2-Diacyl-sn-glycerol (1-(11Z)-octadecenoyl,2-(9Z)-octadecenoyl, 18:1(11Z)/18:1(9Z)) + 1-(11Z)-octadecenoyl,2-hexadecanoyl-sn-glycerol 3-phosphate <=> 1-octadec-11-enoyl-sn-glycerol 3-phosphate + Triacylglycerol (18:1(11Z)/18:1(9Z)/16:0) (rxn35057)
- 1,2-Diacyl-sn-glycerol (1-(11Z)-octadecenoyl,2-(9Z)-octadecenoyl, 18:1(11Z)/18:1(9Z)) + 1-(9Z)-octadecenoyl,2-hexadecanoyl-sn-glycerol 3-phosphate <=> 1-octadec-9-enoyl-sn-glycerol 3-phosphate + Triacylglycerol (18:1(11Z)/18:1(9Z)/16:0) (rxn35058)
Consumed in:
- H2O + Triacylglycerol (18:1(11Z)/18:1(9Z)/16:0) <=> H+ + Palmitate + 1,2-Diacyl-sn-glycerol (1-(11Z)-octadecenoyl,2-(9Z)-octadecenoyl, 18:1(11Z)/18:1(9Z)) (rxn35117)